GDP-mannose + Mannan(n) <=> GDP + Mannan(n+1)
KEGG reaction R00887

[Equation]
GDP-mannose + Mannan(n) <=> GDP + Mannan(n+1)

[Compounds]
* GDP (C00035, C10H15N5O11P2)
* GDP-mannose (C00096, C16H25N5O16P2)
* Mannan (C00464)

[Pathways]
* Fructose and mannose metabolism (map00051)
* Metabolic pathways (map01100)

[Enzymes]
* (EC 2.4.1.-)
